Compound: Peptidyl-carrier protein
KEGG compound C21097
Also called: PCP; [Peptidyl-carrier protein]; [pcp]

[Properties]
- Formula: HSR

[Reactions]
- L-Proline + Peptidyl-carrier protein + ATP <=> L-Prolyl-[pcp] + AMP + Diphosphate (R06746, EC 6.2.1.53)
- Pyrrole-2-carbonyl-[pcp] + Peptidyl-carrier protein <=> Pyrrole-2-carbonyl-[pcp] + Peptidyl-carrier protein (R06748)
- L-Tyrosine + Peptidyl-carrier protein + ATP <=> L-Tyrosyl-[pcp] + AMP + Diphosphate (R06751)
- ATP + L-allo-Isoleucine + Peptidyl-carrier protein <=> AMP + Diphosphate + L-allo-Isoleucyl-[peptidyl-carrier protein] (R11084, EC 6.2.1.46)
- L-allo-Isoleucyl-[peptidyl-carrier protein] + Peptidyl-carrier protein <=> Peptidyl-carrier protein + L-allo-Isoleucyl-[peptidyl-carrier protein] (R11103, EC 2.3.2.28)
- ATP + (S)-beta-Tyrosine + Peptidyl-carrier protein <=> AMP + Diphosphate + (S)-beta-Tyrosyl-[pcp] (R11367, EC 6.2.1.-)
- ATP + (R)-2-Aza-beta-tyrosine + Peptidyl-carrier protein <=> AMP + Diphosphate + (R)-2-Aza-beta-tyrosyl-[pcp] (R11392, EC 6.2.1.-)
- Pyrrole-2-carbonyl-[pcp] + Acyl-carrier protein <=> Pyrrolyl-2-carboxyl-S-[acyl-carrier protein] + Peptidyl-carrier protein (R11665, EC 2.3.1.-)
- (L-Prolyl)adenylate + Peptidyl-carrier protein <=> AMP + L-Prolyl-[pcp] (R12057, EC 6.2.1.53)
- (Stearoyl)adenylate + Peptidyl-carrier protein <=> AMP + Stearoyl-[(hydroxy)phthioceranic acid synthase] (R12394, EC 6.2.1.57)
- ATP + Octadecanoic acid + Peptidyl-carrier protein <=> AMP + Diphosphate + Stearoyl-[(hydroxy)phthioceranic acid synthase] (R12395, EC 6.2.1.57)
- (Palmitoyl)adenylate + Peptidyl-carrier protein <=> AMP + Palmitoyl-[(hydroxy)phthioceranic acid synthase] (R12397, EC 6.2.1.57)
- ATP + Hexadecanoic acid + Peptidyl-carrier protein <=> AMP + Diphosphate + Palmitoyl-[(hydroxy)phthioceranic acid synthase] (R12398, EC 6.2.1.57)
- L-Arginine + Peptidyl-carrier protein + ATP <=> L-Arginyl-[pcp] + AMP + Diphosphate (R12573, EC 6.2.1.63)
- (L-Arginyl)adenylate + Peptidyl-carrier protein <=> AMP + L-Arginyl-[pcp] (R12574, EC 6.2.1.63)
- Glycyl-AMP + Peptidyl-carrier protein <=> AMP + Glycyl-[peptidyl-carrier protein] (R12722, EC 6.2.1.66)
- ATP + Glycine + Peptidyl-carrier protein <=> AMP + Diphosphate + Glycyl-[peptidyl-carrier protein] (R12723, EC 6.2.1.66)
- (L-Alanyl)adenylate + Peptidyl-carrier protein <=> AMP + L-Alanyl-[peptidyl-carrier protein] (R12726, EC 6.2.1.67)
- ATP + L-Alanine + Peptidyl-carrier protein <=> AMP + Diphosphate + L-Alanyl-[peptidyl-carrier protein] (R12727, EC 6.2.1.67)
- (L-Glutamyl)adenylate + Peptidyl-carrier protein <=> AMP + L-Glutamyl-[peptidyl-carrier protein] (R12729, EC 6.2.1.68)
- ATP + L-Glutamate + Peptidyl-carrier protein <=> AMP + Diphosphate + L-Glutamyl-[peptidyl-carrier protein] (R12730, EC 6.2.1.68)
- (L-Cysteinyl)adenylate + Peptidyl-carrier protein <=> AMP + L-Cysteinyl-protein (R12766, EC 6.2.1.69)
- ATP + L-Cysteine + Peptidyl-carrier protein <=> AMP + Diphosphate + L-Cysteinyl-protein (R12767, EC 6.2.1.69)
- (L-Threonyl)adenylate + Peptidyl-carrier protein <=> AMP + L-Threonyl-[L-threonyl-carrier protein] (R12773, EC 6.2.1.70)
- ATP + L-Threonine + Peptidyl-carrier protein <=> AMP + Diphosphate + L-Threonyl-[L-threonyl-carrier protein] (R12774, EC 6.2.1.70)
- (L-Seryl)adenylate + Peptidyl-carrier protein <=> AMP + L-Seryl-[peptidyl-carrier protein] (R12780, EC 6.2.1.72)
- ATP + L-Serine + Peptidyl-carrier protein <=> AMP + Diphosphate + L-Seryl-[peptidyl-carrier protein] (R12781, EC 6.2.1.72)
- (L-Tryptophyl)adenylate + Peptidyl-carrier protein <=> AMP + L-Tryptophyl-[peptidyl-carrier protein] (R12783, EC 6.2.1.73)
- ATP + L-Tryptophan + Peptidyl-carrier protein <=> AMP + Diphosphate + L-Tryptophyl-[peptidyl-carrier protein] (R12784, EC 6.2.1.73)
- (Salicyl)adenylate + Peptidyl-carrier protein <=> AMP + Salicyl-[peptidyl-carrier protein] (R12804, EC 6.2.1.61)
- ATP + Salicylate + Peptidyl-carrier protein <=> AMP + Diphosphate + Salicyl-[peptidyl-carrier protein] (R12805, EC 6.2.1.61)
- (3R)-3-Methyl-L-phenylalanyl-[peptidyl carrier-protein] + (Sulfonamide-N)(L-isoleucyl)altemicidin <=> Peptidyl-carrier protein + SB-203208 (R13433, EC 2.3.2.38)
- ATP + 3-(4-Hydroxyphenyl)pyruvate + Peptidyl-carrier protein <=> AMP + Diphosphate + 3-(4-Hydroxyphenyl)pyruvoyl-[pcp] (R13506, EC 6.4.1.10)
- ATP + 3-(4-Hydroxyphenyl)pyruvate + 3-(4-Hydroxyphenyl)pyruvoyl-[pcp] <=> AMP + Diphosphate + Atromentin + Peptidyl-carrier protein (R13507, EC 6.4.1.10)
- ATP + Phenylpyruvate + Peptidyl-carrier protein <=> AMP + Diphosphate + 3-Pheny-2-oxopropanoyl-[pcp] (R13510, EC 6.4.1.11)
- ATP + Phenylpyruvate + 3-Pheny-2-oxopropanoyl-[pcp] <=> AMP + Diphosphate + Polyporic acid + Peptidyl-carrier protein (R13511, EC 6.4.1.11)
- ATP + Indolepyruvate + Peptidyl-carrier protein <=> ATP + Diphosphate + (Indol-3-yl)pyruvoyl-[peptidyl-carrier protein] (R13527, EC 6.4.1.12)
- ATP + Indolepyruvate + (Indol-3-yl)pyruvoyl-[peptidyl-carrier protein] <=> ATP + Diphosphate + Didemethylasterriquinone D + Peptidyl-carrier protein (R13528, EC 6.4.1.12)

[Comment]
- Generic compound in reaction hierarchy

[Cross-references]
- PubChem: 310920478
